Receptor: ADRA2C
Organism: Homo sapiens
Protein name: Alpha-2C adrenergic receptor

Ligands in cell-cell communication lists:
1. DBH (Dopamine beta-hydroxylase): listed by HPMR (via LIANA), NicheNet v2
2. DBH+SLC18A1: listed by CellChatDB v2, OmniPath ligrecextra; Noradrenaline signalling; non-protein signaling; PMID 29733063
3. DBH+SLC18A2: listed by CellChatDB v2, OmniPath ligrecextra; Noradrenaline signalling; non-protein signaling; PMID 29733063
4. DBH+SLC6A2: listed by CellChatDB v2, OmniPath ligrecextra; Noradrenaline signalling; non-protein signaling; PMID 29733063
5. Epinephrine: listed by MEBOCOST, MetaLinksDB; metabolite receptor; metabolite activation
6. Norepinephrine: listed by MEBOCOST, MetaLinksDB; metabolite receptor; metabolite activation; metabolite binding; score 995
7. PNMT (Phenylethanolamine N-methyltransferase): listed by OmniPath ligrecextra, Pavlicev 2017
8. PNMT+SLC18A1: listed by CellChatDB v2, OmniPath ligrecextra; Adrenaline signalling; non-protein signaling; PMID 29733063
9. PNMT+SLC18A2: listed by CellChatDB v2, OmniPath ligrecextra; Adrenaline signalling; non-protein signaling; PMID 29733063
10. (-)-Morphine: listed by MetaLinksDB; metabolite binding; score 544
11. 2-Arachidonyl Glycerol ether: listed by MetaLinksDB; metabolite binding; score 205
12. AGT (Angiotensinogen): listed by NicheNet v1; predicted
13. APLN (Apelin): listed by NicheNet v1; predicted
14. Acetaldehyde: listed by MetaLinksDB; metabolite binding; score 322
15. Acetylcholine: listed by MetaLinksDB; metabolite activation; score 931
16. Adenosine: listed by MetaLinksDB; metabolite binding; score 928
17. Adrenaline (made or released through PNMT+SLC18A1): listed by CellPhoneDB v5; Signaling by Adrenaline; ligand-receptor
18. Adrenaline (made or released through PNMT+SLC18A2): listed by CellPhoneDB v5; Signaling by Adrenaline; ligand-receptor
19. Alfentanil: listed by MetaLinksDB; metabolite binding; score 273
20. Amitriptyline: listed by MetaLinksDB; metabolite binding; score 774
21. Amoxapine: listed by MetaLinksDB; metabolite binding; score 396
22. Amphetamine: listed by MetaLinksDB; metabolite binding; score 521
23. Anandamide: listed by MetaLinksDB; metabolite binding; score 211
24. C5 (Complement C5): listed by NicheNet v1; predicted
25. CCL19 (C-C motif chemokine 19): listed by NicheNet v1; predicted
26. CCL20 (C-C motif chemokine 20): listed by NicheNet v1; predicted
27. CCL21 (C-C motif chemokine 21): listed by NicheNet v1; predicted
28. CCL25 (C-C motif chemokine 25): listed by NicheNet v1; predicted
29. CCL27 (C-C motif chemokine 27): listed by NicheNet v1; predicted
30. CCL28 (C-C motif chemokine 28): listed by NicheNet v1; predicted
31. CCL5 (C-C motif chemokine 5): listed by NicheNet v1; predicted
32. CORT (Cortistatin): listed by NicheNet v1; predicted
33. CXCL10 (C-X-C motif chemokine 10): listed by NicheNet v1; predicted
34. CXCL11 (C-X-C motif chemokine 11): listed by NicheNet v1; predicted
35. CXCL12 (Stromal cell-derived factor 1): listed by NicheNet v1; predicted
36. CXCL13 (C-X-C motif chemokine 13): listed by NicheNet v1; predicted
37. CXCL16 (C-X-C motif chemokine 16): listed by NicheNet v1; predicted
38. CXCL2 (C-X-C motif chemokine 2): listed by NicheNet v1; predicted
39. CXCL3 (C-X-C motif chemokine 3): listed by NicheNet v1; predicted
40. CXCL5 (C-X-C motif chemokine 5): listed by NicheNet v1; predicted
41. CXCL6 (C-X-C motif chemokine 6): listed by NicheNet v1; predicted
42. CXCL9 (C-X-C motif chemokine 9): listed by NicheNet v1; predicted
43. Carvedilol: listed by MetaLinksDB; metabolite binding; score 964; metabolite inhibition
44. Chlorpromazine: listed by MetaLinksDB; metabolite binding; score 940
45. Ciprofloxacin: listed by MetaLinksDB; metabolite binding; score 282
46. Clenbuterol: listed by MetaLinksDB; metabolite binding; score 276
47. Cyclohexylamine: listed by MetaLinksDB; metabolite binding; score 307
48. D-Mannose: listed by MetaLinksDB; metabolite binding; score 322
49. Desipramine: listed by MetaLinksDB; metabolite binding; score 647
50. Dopamine: listed by MetaLinksDB; metabolite binding; score 948
51. Doxepin: listed by MetaLinksDB; metabolite binding; score 800; metabolite inhibition
52. Epi (made or released through TH+DDC+DBH+PNMT+SLC18A1+SLC18A2): listed by NeuronChatDB; Neurotransmitter
53. Epinephrine (made or released through PNMT): listed by CellPhoneDB v5; Signaling by Epinephrine; ligand-receptor
54. GAL (Galanin peptides): listed by NicheNet v1; predicted
55. Glycine: listed by MetaLinksDB; metabolite binding; score 360
56. Guanosine diphosphate: listed by MetaLinksDB; metabolite activation; score 900
57. Guanosine triphosphate: listed by MetaLinksDB; metabolite activation; score 900
58. Histamine: listed by MetaLinksDB; metabolite binding; score 944; metabolite activation
59. INSL5 (Insulin-like peptide INSL5): listed by NicheNet v1; predicted
60. Isoquercitrin: listed by MetaLinksDB; metabolite binding; score 547
61. MG(0:0/20:4(5Z,8Z,11Z,14Z)/0:0): listed by MetaLinksDB; metabolite binding; score 910
62. Maprotiline: listed by MetaLinksDB; metabolite binding; score 368
63. NE (made or released through TH+DDC+DBH+SLC18A1+SLC18A2): listed by NeuronChatDB; Neurotransmitter
64. NPY (Pro-neuropeptide Y): listed by NicheNet v1; predicted
65. Noradrenaline (made or released through DBH+SLC18A1): listed by CellPhoneDB v5; Signaling by Noradrenaline; ligand-receptor
66. Noradrenaline (made or released through DBH+SLC18A2): listed by CellPhoneDB v5; Signaling by Noradrenaline; ligand-receptor
67. Noradrenaline (made or released through DBH+SLC6A2): listed by CellPhoneDB v5; Signaling by Noradrenaline; ligand-receptor
68. Nortriptyline: listed by MetaLinksDB; metabolite binding; score 691
69. Oxymetazoline: listed by MetaLinksDB; metabolite binding; score 984; metabolite activation
70. PA(16:0/16:0): listed by MetaLinksDB; metabolite binding; score 322
71. PDYN (Proenkephalin-B): listed by NicheNet v1; predicted
72. PE(16:0/16:0): listed by MetaLinksDB; metabolite binding; score 322
73. PENK (Proenkephalin-A): listed by NicheNet v1; predicted
74. PF4 (Platelet factor 4): listed by NicheNet v1; predicted
75. PMCH (Pro-MCH): listed by NicheNet v1; predicted
76. PNOC (Prepronociceptin): listed by NicheNet v1; predicted
77. POMC (Pro-opiomelanocortin): listed by NicheNet v1; predicted
78. PPBP (Platelet basic protein): listed by NicheNet v1; predicted
79. PPY (Pancreatic polypeptide prohormone): listed by NicheNet v1; predicted
80. PYY (Peptide YY): listed by NicheNet v1; predicted
81. Palmitic acid: listed by MetaLinksDB; metabolite binding; score 467; metabolite activation
82. Polyoxyethylene 40 monostearate: listed by MetaLinksDB; metabolite binding; score 287
83. Prazosin: listed by MetaLinksDB; metabolite binding; score 972; metabolite inhibition
84. Prostaglandin D2: listed by MetaLinksDB; metabolite activation
85. Prostaglandin E1: listed by MetaLinksDB; metabolite binding; score 271
86. Prostaglandin E2: listed by MetaLinksDB; metabolite binding; score 928
87. RLN3 (Relaxin-3): listed by NicheNet v1; predicted
88. Retinal: listed by MetaLinksDB; metabolite binding; score 322
89. SAA1 (Serum amyloid A-1 protein): listed by NicheNet v1; predicted
90. SST (Somatostatin): listed by NicheNet v1; predicted
91. Serotonin: listed by MetaLinksDB; metabolite binding; score 934
92. Tamsulosin: listed by MetaLinksDB; metabolite binding; score 851; metabolite inhibition
93. Thioproperazine: listed by MetaLinksDB; metabolite binding; score 275
94. Thymidine: listed by MetaLinksDB; metabolite binding; score 205
95. Trazodone: listed by MetaLinksDB; metabolite binding; score 913
96. Trehalose: listed by MetaLinksDB; metabolite binding; score 322
97. Valsartan: listed by MetaLinksDB; metabolite binding; score 417; metabolite activation
98. Xylometazoline: listed by MetaLinksDB; metabolite binding; score 933; metabolite activation
99. beta-Ionone: listed by MetaLinksDB; metabolite binding; score 322